Alanine, aspartate and glutamate metabolism in Caenorhabditis elegans
Subsystem of Yilmaz2016 - Genome scale metabolic model - Caenorhabditis elegans (iCEL1273) (BioModels MODEL1604210000), a genome-scale metabolic model of Caenorhabditis elegans. It holds 22 reactions and 30 genes.

reaction | equation | compartment | EC | gene rule | PMID
RC00359: D-Aspartate:oxygen oxidoreductase (deaminating) | D-Aspartate + H2O + O2 -> Hydrogen peroxide + Ammonium + Oxaloacetate | cytosol | - | ddo-1 or ddo-2 or ddo-3 | -
RC00355: L-Aspartate:2-oxoglutarate aminotransferase | 2-Oxoglutarate + L-Aspartate <-> L-Glutamate + Oxaloacetate | cytosol | - | got-1.1 or got-1.2 or got-1.3 | -
RC00261: L-glutamate 1-carboxy-lyase (4-aminobutanoate-forming) | L-Glutamate + H+ -> 4-Aminobutanoate + CO2 | cytosol | - | unc-25 | -
RC00253: L-Glutamate:ammonia ligase (ADP-forming) | ATP + L-Glutamate + Ammonium -> ADP + L-Glutamine + H+ + Phosphate | cytosol | - | gln-1 or gln-2 or gln-3 or gln-5 or gln-6 | -
RC00114: L-Glutamate:NADP+ oxidoreductase (transaminating) | 2-Oxoglutarate + L-Glutamine + H+ + Nicotinamide adenine dinucleotide phosphate - reduced -> 2 L-Glutamate + Nicotinamide adenine dinucleotide phosphate | cytosol | - | W07E11.1 | -
RC00248: L-Glutamate:NADP+ oxidoreductase (deaminating) | L-Glutamate + H2O + Nicotinamide adenine dinucleotide phosphate <-> 2-Oxoglutarate + H+ + Nicotinamide adenine dinucleotide phosphate - reduced + Ammonium | cytosol | - | W07E11.1 | -
RC00093: L-Glutamate:NAD+ oxidoreductase (transaminating) | 2-Oxoglutarate + L-Glutamine + H+ + Nicotinamide adenine dinucleotide - reduced -> 2 L-Glutamate + Nicotinamide adenine dinucleotide | cytosol | - | W07E11.1 | -
RC00768: L-glutamine:D-fructose-6-phosphate isomerase (deaminating) | D-Fructose 6-phosphate + L-Glutamine -> D-Glucosamine 6-phosphate + L-Glutamate | cytosol | - | gfat-1 or gfat-2 | -
RC00256: L-Glutamine amidohydrolase | L-Glutamine + H2O -> L-Glutamate + Ammonium | cytosol | - | glna-1 or glna-2 or glna-3 | -
RC00578: L-aspartate:L-glutamine amido-ligase (AMP-forming) | L-Aspartate + ATP + L-Glutamine + H2O -> AMP + L-Asparagine + L-Glutamate + H+ + Diphosphate | cytosol | - | asns-1 or asns-2 | -
RC00485: L-Asparagine amidohydrolase | L-Asparagine + H2O -> L-Aspartate + Ammonium | cytosol | - | C27A7.5 | -
RM00707: (S)-1-pyrroline-5-carboxylate:NAD+ oxidoreductase | 1-Pyrroline-5-carboxylate + 2 H2O + Nicotinamide adenine dinucleotide -> L-Glutamate + H+ + Nicotinamide adenine dinucleotide - reduced | mitochondria | - | alh-6 | -
RM00243: L-glutamate:NAD+ oxidoreductase (deaminating) | L-Glutamate + H2O + Nicotinamide adenine dinucleotide <-> 2-Oxoglutarate + H+ + Nicotinamide adenine dinucleotide - reduced + Ammonium | mitochondria | - | gdh-1 | -
RM00248: L-Glutamate:NADP+ oxidoreductase (deaminating) | L-Glutamate + H2O + Nicotinamide adenine dinucleotide phosphate <-> 2-Oxoglutarate + H+ + Nicotinamide adenine dinucleotide phosphate - reduced + Ammonium | mitochondria | - | gdh-1 | -
RM00355: L-Aspartate:2-oxoglutarate aminotransferase | 2-Oxoglutarate + L-Aspartate <-> L-Glutamate + Oxaloacetate | mitochondria | - | got-2.1 or got-2.2 | -
RM01648: 4-aminobutanoate:2-oxoglutarate aminotransferase | 4-Aminobutanoate + 2-Oxoglutarate <-> L-Glutamate + Succinic semialdehyde | mitochondria | - | gta-1 | -
RM00258: L-Alanine:2-oxoglutarate aminotransferase | 2-Oxoglutarate + L-Alanine <-> L-Glutamate + Pyruvate | mitochondria | - | C32F10.8 | -
RM00369: L-Alanine:glyoxylate aminotransferase | L-Alanine + Glyoxylate <-> Glycine + Pyruvate | mitochondria | - | T09B4.8 or agxt-1 [T14D7.1] | -
RM00261: L-glutamate 1-carboxy-lyase (4-aminobutanoate-forming) | L-Glutamate + H+ -> 4-Aminobutanoate + CO2 | mitochondria | - | unc-25 | -
RM00713: Succinate-semialdehyde:NAD+ oxidoreductase | Succinic semialdehyde + Nicotinamide adenine dinucleotide + H2O -> Succinate + Nicotinamide adenine dinucleotide - reduced + 2 H+ | mitochondria | - | alh-7 | -
RM00708: (S)-1-pyrroline-5-carboxylate:NADP+ oxidoreductase | 1-Pyrroline-5-carboxylate + 2 H2O + Nicotinamide adenine dinucleotide phosphate -> L-Glutamate + H+ + Nicotinamide adenine dinucleotide phosphate - reduced | mitochondria | - | alh-6 | -
RC00369: L-Alanine:glyoxylate aminotransferase | L-Alanine + Glyoxylate <-> Glycine + Pyruvate | cytosol | - | T09B4.8 or agxt-1 [T14D7.1] | -